20-hydroxyecdysone-26-aldehyde (cpd35921) in ModelSEED biochemistry

formula C27H42O8, charge 0, mass 494.624; SMILES CC(O)(C=O)CC[C@@H](O)C(C)(O)[C@H]1CC[C@@]2(O)C3=CC(=O)[C@@H]4C[C@@H](O)[C@@H](O)C[C@]4(C)[C@H]3CC[C@]12C; InChIKey ZSMBGSCPNXMBIR-IGFIPGLYSA-N

MetaCyc CPD-15603

Formed in:
- O2 + Reduced flavin + 20,26-dihydroxyecdysone <=> 2 H2O + H+ + Flavin + 20-hydroxyecdysone-26-aldehyde (rxn42854)
Consumed in:
- O2 + Reduced flavin + 20-hydroxyecdysone-26-aldehyde <=> H2O + 2 H+ + Flavin + 20-hydroxyecdysonate (rxn46286)